# Phldb2 (pleckstrin homology like domain, family B, member 2)

Organism: Mus musculus
Source: PhosphoSitePlus regulatory sites

Modified sites with a known effect (1):
- S465 phosphorylation: KPEGRRLsAGTTVAD | function: protein degradation | PMID 31775047

Protein type: Vesicle
UniProt: Q8K1N2
